Organism: Mus musculus
Source: MouseCyc (gene list; steps from MetaCyc)

Steps:
1. a 2,3,4-saturated fatty acyl CoA + H2O => a 2,3,4-saturated fatty acid + coenzyme A + H+ (EC 3.1.2.20; location: periplasm (sensu Gram-negative Bacteria), cytosol)

Genes (11): Acot8, Acot7, Acot1, Acot2, Acot3, Acot4, Acot5, Acot6, Acot10, Acot9, Olah

Pathway name: acyl-CoA hydrolysis

Identifier: PWY-5148
Synonyms: acyl-CoA thioesterase pathway
Pathway class: Fatty Acid and Lipid Biosynthesis
Expected taxonomic range: Eukaryota; Bacteria; Archaea
References: PMID 19846769, 19759341, 18702504, 14660652

Summary (from the reference record of this pathway):
Fatty acids are often found in the cell in the activated form of an acyl-coA (see long-chain fatty acid activation). Acyl-CoAs are used in the biosynthesis of many cellular products and components. In plants they are involved in the biosynthesis of membrane lipids, seed storage lipids, wax, cutins and suberin.

Acyl-CoA thioesterase hydrolyzes fatty acyl-CoAs to free fatty acids. In eukaryotes, the enzyme activity has been detected in the cytosol, ER, mitochondrion and peroxisome. In prokaryotes, the enzymes activity is localized in the periplasm and cytosol. In prokaryotes acyl-CoA thiesterases are involved in catabolism, supporting growth on fatty acids or conjugated fatty acid as the sole source of carbon [PMID 18702504]. The physiological roles of acyl-CoA thioesterase in eukaryotic organisms remain unclear. Works in animal and yeast shed some preliminary clue about the involvement of the enzyme in fatty acid oxidation. ACH2 is the first cloned plant acyl-CoA thioesterase [PMID 14660652]. The gene is highly expressed in mature tissues rather than in germinating seedlings where fatty acid beta-oxidation predominantly occurs. It indicates the role of ACH2 is not linked to fatty acid oxidation.
